Organism: Candida albicans SC5314
Source: YEASTRACT+
Targets: 1 genes: 0 with DNA binding evidence, 1 with expression evidence, 0 with both
Sign: positive means that the factor raises the gene's expression

Northern blot - wt vs TF mutant (indirect evidence; PMID 30249688). Strain SC5314. Condition: Control, YPD, 30.C. Genes positively regulated (1):
YOR1

Regulon: STB5 regulon
Systematic name: C1_01200W_A
Product: Stb5p
